Curated chemical-gene interactions, Comparative Toxicogenomics Database (part 1 of 6)
Organism: Homo sapiens

The compound results in decreased expression of mRNA:
- A2M, AASS, LMTK1, ABCB11, ABCC6, ABCC8, ABI2, ABTB3, ACACB, ACCS, ACKR1, ADAM11, ADAM22, ADAM23, ADAMTS4, ADCYAP1R1, ADGRD1, ADRA2B, ADRB3, AFF2, AGMO, AGPAT4, AGT, AHI1, AK5, AKAP6, ALDH1A1, AMDHD1, AMHR2, AMPH, ANGPTL1, ANKRD36, AOX1, APBA2, APCDD1L, APOL6, AQP4, ARC, ARHGAP24, ARHGAP6, ARHGEF25, ARHGEF4, ARHGEF6, ARL3, ARMC12, ARX, ASIC1, ASIP, ASPRV1, ASTN1, ATCAY, ATG16L2, ATP1A2, ATP1B2, ATP2A1, ATP6V1B1, ATP8B3, B3GALNT1, B3GAT1, BAHCC1, BAIAP2L2, BCHE, BCL6B, BCO1, BEND4, BHLHE22, BHMT, BHMT2, BMERB1, BRINP2, BTBD8, BTN2A2, BTN3A1, BTN3A2, C16orf78, C1QA, C1QTNF7, C1R, C20orf203, C20orf96, C3orf18, C3orf62, C6orf118, C9orf153, SHOC1, CA14, CA4, CABP4, CACHD1, CACNA1B, CACNA1D, CACNA2D2, CACNA2D4, CACNG5, CACNG6, CACNG7, CADPS, CALN1, CAMK1D, CAMKK1, CAMKV, CAPN14, CAPS2, CASZ1, CATSPERD, CBLN1, CCDC102B, CCDC136, CCDC138, CCDC140, CCDC146, CCDC148, CCDC171, CCDC180, CCDC184, CCDC40, CCM2L, CCNA1, CCNA2, CCND1, CCNE1, CCNH, CD22, CD300LG, CD37, CDC20B, CDH18, CDH20, CDH23, CDH7, CDHR1, CDK10, CDNF, CDON, CENPV, CES4A, CFAP100, CFAP221, CFAP299, CFAP43, CFAP44, CFAP68, CFAP91, CFI, CHI3L1, CHP2, CHRDL1, CHRNB4, CHST9, CIMIP2B (PMID 31163220)
- CITED1, CLDN1, CLEC18B, CLEC2D, CLEC3B, CLEC4A, CLEC5A, CLGN, CLIP3, CLVS1, CLXN, CLYBL, CMTM5, CNMD, CNRIP1, CNTFR, CNTN2, CNTN5, CNTNAP1, CNTNAP3, CNTNAP5, COL13A1, COL22A1, COL23A1, COL7A1, COL9A2, COLGALT2, COMP, CPAMD8, CPED1, CRB2, CRIP3, CRIPTO, CRTAC1, CRYAA, CSMD2, CTNNA2, CTSF, CUX2, CYB5R5, CYP11B1, CYP26A1, CYP2B6, CYP2E1, CYP2F1, CYP3A43, CYP3A5, CYP46A1, CYP4V2, CYP4Z1, DACH1, DAPL1, DAZ2, DCHS2, DCT, DDX25, DENND1A, DENND4C, DENND6B, DGAT2, DLEC1, DLGAP1, DLL1, DMD, DMRT3, DNAAF19, DNAH1, DNAH11, DNAH12, DNAH6, DNAH7, DNHD1, DNMT3B, DOC2A, DOC2B, DOCK10, DOK6, DPPA4, DPPA5, DPY19L2, DPYSL5, DRC1, DRD5, DSCAML1, DTX1, DTX3, DYRK3, EBF1, EBF3, ECE2, ECEL1, ECM2, ECT2L, EDAR, EDNRA, EFCC1, EFHB, EFHC1, EFNA5, EFR3B, EGR1, EGR2, EGR3, EGR4, EID3, EIF5, ELAVL3, ELAVL4, ELFN2, EMILIN3, EML6, EMX2, ENO3, ENPP2, EPDR1, EPHA7, EPHX2, EQTN, ESRRB, ETV1, ETV3L, EXD3, F10, F2, F2RL2, FAM107A, FAM120A2P, FAM124A, FAM163A, FAM187B, FAM228A, FAM27E3, FAM43B, DIPK1C, SACK1C, FAT4, FBP2, FEZ1, FEZF2, FGD4, FGF14, FGF19, FGF4, FGFR1, FILIP1, FLT4, FMN2, FNDC5, FOS, FOXE3 (PMID 31163220)
- FOXG1, FOXH1, FOXN4, FOXP2, FRRS1L, FRZB, FSCB, FYB2, GABRB1, GAD1, GALNT16, GALNT8, GALP, GATA5, GDF10, GDF3, GDPD2, GIPC3, GLB1L3, GLRA1, GLYATL2, GOLGA6A, GPM6A, GPR146, GPR173, GPR174, GPRC5B, GRAMD1B, GREB1, GRIA1, GRID2, GRIK2, GRIK3, GRIN2A, GRM5, GRP, GSAP, GSTO2, GUCY1B1, GUCY2F, GYPB, H1-0, H4C4, HAS1, HAS2, HAUS5, HBS1L, HES1, HES5, HEYL, HFM1, HIF3A, HLA-DMB, HMGCLL1, HMGCS2, HOMER2, HOXA2, HOXA3, HOXB1, HPDL, HPSE2, HSD17B2, HSD17B6, HSF2BP, HSPB9, HTRA3, HVCN1, HYAL4, HYDIN, IDO1, IFT140, IFT57, IGLL1, IGSF21, IGSF22, IKZF3, IKZF4, IL10RA, IL36R, IL23R, IL3RA, INS, INSM1, IRAK3, IRS4, ITGA7, IZUMO4, JMJD7-PLA2G4B, KCNA1, KCNA4, KCNA5, KCNB1, KCNC1, KCND1, KCNG3, KCNIP1, KCNJ12, KCNJ4, KCNK10, KCNN1, KCNN3, KEL, KHDC1, KHDRBS2, KIF12, KIF5A, KIF5C, KIRREL2, KIRREL3, KLF15, KLHDC8A, KLHL14, KLHL3, KLK12, KLK4, KLK7, KLRG1, KNDC1, KRIT1, KRT31, KRT33B, KRT35, KRTAP13-1, KRTDAP, KSR2, L3MBTL4, LAG3, LAMP5, LDB3, LDHD, LETM2, LFNG, LGR5, LHFPL1, LHFPL4, LHX2, LHX5, LHX9, LIN7A, LINC02656, LIX1, LIX1L, LMO3, LPAR4, LRIG1, LRP4, LRRC10B, LRRC49, LRRC70, LRRC71 (PMID 31163220)
- LRRTM4, LSAMP, LUZP2, MAB21L1, MACF1, MAGEA8, MAGEE2, MAL, MALL, MAMDC4, MAOB, MAP2K6, MAP6, MAPK10, MAPK15, MCF2L, MDGA1, SAXO6, MECOM, MED23, MEX3B, MFNG, MINAR2, MITF, MLNR, MMP16, MORC1, MPL, MRM1, MROH8, MSI2, MSLN, MSX1, MUC16, MUC4, MUSTN1, MYB, MYF6, MYH11, MYO15A, MYO15B, MYO3A, MYO3B, MZB1, NAAA, NAALAD2, NALF1, NANOG, NAP1L2, NAV1, NCALD, NCAM1, NCF2, NDST4, NECAB2, NELL2, NEUROG2, NHLH1, NIBAN3, NIPSNAP3B, NKD1, NLGN1, NLGN3, NLRC3, NOS1, NOS2, NOVA1, NPAS3, NPAS4, NPR3, NPTX1, NPTX2, NPY1R, NPY2R, NR1I2, NRCAM, NRG2, NRIP3, NRXN1, NRXN2, NTN5, NTRK3, NUDT10, OAF, OBSCN, OBSCN-AS1, ODAD2, ODAD4, OLFM1, OLFML2B, OLIG3, OMD, ONECUT2, OOEP, OPTC, OR10A2, OR13D1, OR51B2, OR51B5, OR7G3, OSBP2, OTOP3, OTX1, OVOS2P, P2RX3, P2RY12, PABPC1L2B, PADI3, PAG1, PAIP2B, PALD1, PALMD, PAN2, PAPLN, PAQR9, PAX3, PAX7, PCDH12, PCDH9, PCNA, PCSK9, PDE11A, PDE1B, PDE2A, PDE6B, PDIA2, PDZD4, PDZK1, PDZRN4, PER3, PEX5L, PGGHG, PHACTR1, PHOSPHO2-KLHL23, PIANP, PIEZO2, PIM2, PIP, PIPOX, PLBD1, PLCH1, PLD6, PLEKHG4, PLEKHH2, PLG, PLGLB1, PLIN5, PLPP7, PLPPR4, PLXNC1 (PMID 31163220)
- PNCK, POTEB3, POTED, POTEE, POU4F1, POU4F3, POU5F2, POU6F2, PPIL6, PPP1R17, PPP1R1B, PPP1R3C, PRDM14, PRDM16, PRDM6, PRELID2, PRELID3A, PRIMA1, PRKCG, PROK2, PRPH, PRRT2, PRRX2, PRSS37, PSD2, PSD3, PTGDR, PTGER2, PTGS1, PTPN5, PTPRT, PTPRZ1, PTX3, PURG, PYGM, PZP, QKI, QRSL1, RAD51B, RAMP2, RAPGEF3, RAPGEFL1, RASAL1, RASL12, RBFOX1, RBP7, RCBTB2, RDH12, REM1, RENBP, RET, RFPL1, RFTN2, RFX4, RGMA, RGN, RGS8, RGS9BP, RIBC1, RIMBP2, RLBP1, RNF112, RNF148, RNF175, RNF183, RNF212, RPH3A, RPH3AL, RSPH1, RSPH9, RTN1, RTN4RL1, RXFP4, RXRG, S1PR5, SALL1, SAMD15, SAMD5, SAMHD1, SAPCD1, SARDH, SATB2, SAXO4, SCD5, SCG5, SCIMP, SCN10A, SCN4A, SCN4B, SDK2, SDR42E1, SEC16B, SEC31B, SELENBP1, SEPTIN4, SERPINA5, SERPINB2, SERPINF1, SEZ6, SF1, SFRP2, SGIP1, SGK2, SGPP2, SHISA2, SHOX, SIX3, SIX6, SKIDA1, SLC16A14, SLC17A7, SLC1A2, SLC25A27, SLC25A35, SLC26A10P, SLC29A4, SLC2A4, SLC30A3, SLC47A1, SLC47A2, SLC5A12, SLC5A4, SLC6A12, SLC6A16, SLC7A10, SLC7A14, SLC7A3, SLCO1A2, SLCO1B1, SLITRK5, SMAD9, SMC1A, SMIM2, SMIM24, SMOC1, SOBP, SORBS2, SORCS1, SOST, SOX1, SOX10, SOX2, SOX21, SOX5, SOX8, SP5, SP8, SPAG17, SPAG6, SPATA13 (PMID 31163220)
- SPATA33, SPATA8, SPATS1, SPHKAP, SPINK5, SPMIP3, SPOCK1, SRCIN1, SRGAP3, SRRM3, SSUH2, ST3GAL3, ST6GAL2, ST8SIA1, STAMBPL1, STK32A, STK32C, STK33, STMN4, STON1-GTF2A1L, STOX1, STRIP2, STUM, SUSD5, SYCE2, SYN3, SYNGAP1, SYT11, SYT12, SYT3, TAGLN3, TAL2, TBC1D30, TBX2, TBX22, TBX5, TCAP, TCERG1L, TCP10L3, TCP11, TESMIN, TEX101, TEX15, TEX44, TF, THBS4, TIGD4, TLX2, TM6SF1, TMEFF2, TMEM132B, TMEM132C, TMEM132D, TMEM150C, TMEM151A, TMEM163, TMEM169, TMEM176B, TMEM252, TMEM45B, TMEM74, TMEM86A, TMEM87A, TMT1B, TNFRSF8, TNNI3, TOX3, TP53TG3, TPBG, TPPP2, TRABD2B, TRAF1, TRDMT1, TRERF1, TRIM50, TRMT9B, TRPC5, TRPM3, TRPM8, TSBP1, TSGA10IP, TSHR, TSHZ2, TSPEAR, TSPYL2, TSPYL6, TTC29, TTLL10, TTLL6, TTPA, TTYH1, TUBB4A, TXNDC16, TYRP1, UBE2QL1, UBQLN3, UBQLNL, UBXN10, UGT3A1, ULK2, UNC13A, UNC5D, UNC80, USP44, VAT1L, VEGFD, VENTX, VEPH1, VSNL1, VSTM2L, VSTM4, VTN, WASF3, METTL27, WNK2, WNK3, WNT1, WNT2B, WNT7B, WNT8B, WSCD1, ZNF22-AS1 (PMID 31163220)
- ADSS1, ANP32D, ARHGAP45, BOLA2B, CCDC183, CD19, CHST15, CKS1B, CPA1, CTRB1, CTRB2, CYP2J2, DDTL, DPM3, EIF3C, FBXL16, GGTLC1, GGTLC2, H1-4, H3-3A, H4C11, HBQ1, HEY1, HSD17B8, IKBKG, ING4, LAMTOR2, LCN15, LOX, MAGED4, MOGAT1, MRPL54, MTRNR2L10, MTRNR2L8, NDUFA3, NDUFA7, NDUFB4, NPIPA1, PCSK1N, PEX39, PGAM1, PIERCE1, PLA2G2A, PLA2G2E, PRSS1, RCC1L, RNASET2, RPL29, RPL34, RPL37, RPL37A, RPS15, RPS19, RPS27, RPS28, SERPING1, SIVA1, SPAG4, TMEM258, TNNI2, TOMM6, TSPAN7, TYMSOS, UCN (PMID 28412506)
- APOL3, C4B, C5AR1, CD14, CD40, CD96, CLEC7A, CMKLR1, CRH, CSF1R, CYP4F11, FFAR2, GATA3, HCK, HFE, HP, HPR, HRH4, IL20RB, IL31RA, IL34, LY75, LY96, MYLK3, NFKBID, NLRP9, PSTPIP1, SERPINA3, SERPINF2, SIGLEC1, TACR1, TLR1, VNN1, XCL1 (PMID 35818422)
- ABCA1, ANGPT2, ARHGAP8, CD28, FSHR, HSD3B2, KCP, NSG1, OR14K1, PCDHB14, PTP4A1, SCGB2B2, TP63, ZNF385C, ZNF541 (PMID 36774801)
- MT-ATP6, MT-ATP8, MT-CO1, MT-CO2, MT-CO3, NRF1, PPARGC1A, TFAM, TOMM20 (PMID 34822940)
- BCL2L2-PABPN1, C4A, CKMT1A, CORO7-PAM16, FSBP, GET1-SH3BGR, HSFX2, POC1B-GALNT4, RGPD2 (PMID 35892601)
- CENPT, MYLIP, SREBF1, STAR, TUBB3 (PMID 37536456)
- CDO1, PAPSS1, PAPSS2, SUOX (PMID 16223563)
- DIO2, DIO3, THRA, TTR (PMID 32201330)
- AFP, HK2, TK1 (PMID 37703926)
- GPER1, SIRT1, UCP1 (PMID 33846374)
- HDAC5, NGB, PTGS2 (PMID 25068794)
- HMOX1, NFE2L2 (PMID 31112013)
- KLF7, TP53 (PMID 37734194)
- BCL2 (PMID 22155658)
- CDH1 (PMID 33229049)
- CYP19A1 (PMID 31709857)
- ESR1 (PMID 30851587)
- EZH2 (PMID 36232341)
- KLK3 (PMID 25369342)
- LAMP3 (PMID 20678512)
- USP34 (PMID 32143396)

The compound results in increased expression of mRNA:
- ABLIM3, ABTB2, ACAA1, ACKR2, ACSL1, ACTA1, ACTA2, ACTBL2, ACTG2, ACTN1, ACTR3, ADAM19, ADAMTS1, ADGRG1, ADGRG6, ADGRL4, AFAP1, AFAP1L1, AFAP1L2, AHNAK, AHNAK2, CRYBG2, AK4, AKAP5, ALDOA, ALOX5AP, ALPK2, AMER2, AMOT, AMOTL1, ANKRD1, ANKS1A, ANO4, ANXA1, ANXA2, ANXA3, ANXA4, ANXA5, AP1M2, AQP1, ARAP2, ARHGAP1, ARHGAP18, ARHGAP29, ARHGAP31, ARHGDIA, ARHGDIB, ARHGEF5, ARPC1B, ARSG, ATP12A, ATP1A4, ATXN1, AXL, B4GALT1, BAG3, BAMBI, BCL11A, BHLHE40, BMAL1, BMP1, BNC1, BST1, C12orf75, C19orf33, C1orf210, C3orf52, C5, C8orf58, CA3, CACNA2D3, CACNG4, CALB2, CALD1, CAPN1, CAPN2, CAPN6, CASP8, CAV1, CAV2, CAV3, CBR3, CCDC166, CCN4, CCND3, CCNE1, CCNE2, CCNG2, CCR1, CD109, CD9, CD99, CDCP1, CDH1, CDH10, CDH13, CDH3, CDK6, CDKN1C, CDKN2A, CDKN2B, CEACAM3, CEBPA, CEBPB, CEP170B, CEP55, CER1, CFAP74, CGA, CHMP4C, CIB1, CIMAP3, CLCF1, CLDN6, CLDN7, CLIC5, CNN1, COL12A1, COL17A1, COL4A2, COL5A1, COMT, CORO2A, COXFA4L3, CPEB2, CPVL, CPXM2, CREB3, CREB3L1, CRH, CRISPLD2, CRYBB3, CSF1R, CSF2RB, CSGALNACT1, CSRP1, CST1, CST2, CST5, CST6, CTHRC1, CTSL, CTSV, CXCL16, CYB5R1, CYP11A1, CYP19A1, CYRIA, CYSLTR2, DACT1 (PMID 31163220)
- DAPP1, DDIT4, DEF8, DGKA, DIAPH1, DIO3, DKK2, DKK3, DLC1, DOCK5, DOCK9, DOCK9-DT, DOK3, DOK4, DOP1B, DRAM1, DTX3L, DUSP10, DUSP5, DYNLT2, DYNLT3, DYSF, EBI3, ECM1, EDEM1, EDIL3, EFNA1, EGFR, EGFR-AS1, EHD1, EHD2, EHD4, ELF1, ELF4, ELMO1, ELOVL1, EMP3, ENG, ENTREP1, EOGT, EPAS1, EPCAM, EPN3, EPPK1, EPSTI1, ERP27, ERVFRD-1, ERVW-1, ESRP1, ETV4, EXPH5, EZR, F11R, FAM107B, FAM114A1, FAM20A, FAM241A, CALHM6, RIPOR2, FAS, FBLIM1, FBLN1, FBLN5, FBXL21P, FERMT1, FGF1, FHL2, FKBP14, FLI1, FLNB, FLNC, FNDC1, FOSL1, FOSL2, FOXD1, FOXJ2, FOXL2, FOXQ1, FRMD6, FTHL17, FURIN, FXYD5, G0S2, GABRP, GADD45G, GALNT3, GARIN1B, GAS7, GBP2, GCNT4, GDF15, GDF6, GDNF, GFOD1, GJA5, GLIPR2, GLRX, GNA14, GNG11, GPR87, GPRC5A, GRAMD2A, GRHL2, GSN, GSTK1, GSTO1, H2AJ, H4C7, HAND1, HAPLN1, HBA2, HEATR5A, HES2, HIGD1A, HLA-DQB1, HLA-DQB2, HLA-E, HMOX2, HNMT, HOPX, HOXC5, HPCAL1, HPGD, HS3ST1, HSD17B1, HSD17B7, HSPA2, HSPB8, HTR1E, HTRA4, IER3, IFFO2, IFI16, IFI6, IGF1, IGFBP3, IGFBP4, IGFBP7, IKBIP, IL1R1, IL2RB, IL32, IL4R, INF2, INHA, INHBA, IRF6, IRX4, ISG15, ISL1 (PMID 31163220)
- ITGA11, ITGA2, ITGA3, ITGB3, ITGB6, ITPKC, ITPR3, JCAD, JUP, KCNE1, KCNG1, KCNG2, KCNJ2, KCNK6, KCNMA1, KCNQ5, KCTD11, KDELR2, KDELR3, KIAA0040, KLF17, KLF5, KRT17, KRT18, KRT19, KRT23, KRT8, KRT83, L1CAM, LAMC2, LASP1, LBH, LCP1, LDHA, LECT2, LGALS1, LGALS14, LGALS16, LGALS3, LHFPL6, LIFR, LIMA1, LIMS1, LIN37, LINC01588, LMCD1, LMNA, LOX, LOXL2, LPAR5, LPCAT2, LPL, LRCH1, LRP10, LRRC3B, LRRN4, LUM, LY6E, LYN, LYPD1, MACIR, MAMLD1, MAN2B2, MARCHF4, MARVELD3, MBOAT1, MBP, MCHR1, MCTP1, MCTP2, MDM2, ME1, MET, MGLL, MGST2, MGST3, MICAL2, MMP28, MOS, MPC1, MPP1, MPZL1, MPZL3, MT2A, MTUS1, MUC15, MX1, MXRA5, MYH9, MYL12B, MYL2, MYL5, MYO1D, MYOF, NAA11, NABP1, NACC2, NDNF, NDRG1, NFATC2, NFE2L3, NFKBIE, NGF, NMI, NNMT, NOCT, NPNT, NPPB, NQO1, NT5E, NTN1, NTS, NUPR1, ODAPH, OLAH, OLFML1, OLFML2A, OLFML3, OR2A7, OSBPL10, OSMR, OSTF1, OVOL1, P2RY6, P4HA2, P4HB, PAGE4, PALM2AKAP2, PAPPA2, PARVA, PCGF5, PDCD1LG2, PDE1C, PDGFRL, PDIA5, PDLIM1, PEAR1, PERP, PFKP, PGCKA1, PGK1, PGM3, PHF20L1, PHLDA1, PHLDA2, PID1, PITX2, PKM, PLAU, PLAUR (PMID 31163220)
- PLD5, PLN, PLP2, PLSCR1, PMEPA1, PMP22, POPDC2, PPFIBP1, PPIC, PPP3CC, PPY, CAVIN3, PRKCH, PRLR, PROSER2, PRRG1, PRSS12, PRSS22, PRSS23, PSG8, PSTPIP2, PTGES, PTHLH, PTN, PTPN3, CAVIN1, PTS, PWWP2B, PXN, PYGL, PYHIN1, RAB11FIP5, RAB20, RAB25, RAB27B, RAB31, RAB43, RAB9A, RAC2, RAMP1, RAP1GAP2, RARRES2, RBM3, RCAN1, RCAN3, RER1, REXO2, RGS16, RGS3, RHBDF2, RHOJ, RHOU, RIMS2, RIN3, RNF144B, RNF152, RP2, RPS27L, RPS6KA4, RRBP1, RUNX1, RUNX1T1, RUNX2, RYR2, S100A10, S100A11, S100A16, S100A3, S100A6, S100P, SAMD3, SAMD4A, SAT1, SCGB3A2, SDC4, SEC24D, SEC61G, SERPINA11, SERPINB9, SERPINE1, SERPINE2, SERPINI1, SERTAD4, SFXN3, SGK1, SGMS2, SGPP1, SH2D4A, SH3BGRL3, SH3KBP1, SIGLEC6, SIX2, SLC13A4, SLC16A3, SLC1A1, SLC1A6, SLC27A6, SLC2A1, SLC2A3, SLC40A1, SLC43A2, SLC44A3, SLC46A3, SLC4A1, SLC7A5, SLC7A7, SLCO2A1, SLFN12, SLIT3, SLN, SMARCA2, SMPDL3A, SMS, SMTN, SMYD2, SOX15, SOX7, SP110, SP140, SP140L, SPDYA, SPECC1, SPINT1, SPINT2, SPNS2, SPRY4, SPTLC3, SQOR, SRPX, ITPRID2, SSH1, SSX4B, SSX5, ST14, ST3GAL1, STAP2, STARD10, STC2, STMN2, STOML1, STS, STYK1, SUSD2, SVEP1, SYNGR2, SYNJ2, SYT16, SYTL2, SYTL4, SYTL5 (PMID 31163220)
- TACC1, TACSTD2, TAFA2, TAFA4, TAGLN, TANC2, TAP1, TAX1BP3, TBC1D10A, TBX18, TCAF2, TCIM, TES, TEX2, TGFB1, TGFBI, TGFBR2, TGM1, TGM2, THBS1, THSD7A, TICAM1, TIMP1, TIMP3, TJP2, TLN1, TLR4, TM4SF1, TMEM117, TMEM154, TMEM92, TMPRSS11E, TMSB10, TNC, TNFAIP3, TNFAIP8, TNFRSF10A, TNFRSF10C, TNFRSF12A, TNFRSF21, TNFSF15, TP53I3, TPM3, TRADD, TRIB3, TRIM21, TRIM22, TRIM55, TRIM6, TRIML2, TRPV2, TUBB3, TUBB6, TUFT1, UBL3, UBL4B, UGT2B11, ULBP2, UNC5C, UPK2, UPP1, USP18, USP41P, USP43, VAMP8, VASN, VASP, VGLL1, VGLL2, VGLL3, VIT, VTCN1, WFDC2, WNK4, WNT11, WNT6, WWTR1 (PMID 31163220)
- AKR1B10, AKR1C1, AKR1C2, AKR1E2, C1S, CD40, CDC26, DEFA3, EIF3CL, FABP5, FCER1G, GIP, GSTA1, GSTA2, H4C12, HCST, HOMER2, IL6, ITM2A, KRTCAP3, LGALS2, LIMS3, LNP1, LY6D, MSX1, MT1G, MT1HL1, MT1M, NOMO3, PLAC8L1, PRADC1, PTPRCAP, RCC1L, S100A14, S100A8, S100A9, SLC6A12, SLC7A10, SLX1A, SPP1, SULT1A3, TMEM191B, U2AF1L4, ZNG1C (PMID 28412506)
- ALOX5, BLNK, BMP2, C3, CCL25, CCR6, CXCL3, CXCL5, IL17B, IL1RAP, IL27, LBP, MEFV, MYD88, NLRP2, PF4V1, SCN1A, TNFRSF1B, TNFRSF4, TNIP3, UCN (PMID 35818422)
- AR, BACH2, CEACAM1, CREG2, NLRP3, PIPOX, PRDM12, SLC39A5, STEAP1B (PMID 36774801)
- FEN1, LIG1, LIG3, NTHL1, PARP1, POLB, POLD1, UNG (PMID 33120273)
- HSPE1-MOB4, PEDS1-UBE2V1, TBC1D3H, MYO18A, TMEM140, USP17L15, ZNF559-ZNF177 (PMID 35892601)
- ACADM, ACADVL, CYP4A10, PPARA (PMID 21354252)
- AKT1, MTOR, PIK3CA, RPS6KB1 (PMID 23793038)
- ASS1, CTSD, PCK2, STAR (PMID 37536456)
- ATXN3L, COPS5, USP12, USP49 (PMID 32143396)
- CYP2C8, CYP2D6, CYP3A4, TFF3 (PMID 34801851)
- ICAM1, IL1B, PPARG, PTGS2 (PMID 26985901)
- CASP7, CASP9, CYP17A1 (PMID 31709857)
- MMP2, MMP9, TIMP2 (PMID 19956873)
- PINK1, PRKN, SQSTM1 (PMID 34822940)
- CCR2, CTNNB1 (PMID 37734194)
- IL4, TNF (PMID 20082445)
- ABCB1 (PMID 17003290)
- BAX (PMID 22155658)
- CASP3 (PMID 31112013)
- CDH2 (PMID 33229049)
- CDKN1A (PMID 29110037)
- CXCL8 (PMID 23724284)
- CYP1B1 (PMID 16040568)
- CYP2B6 (PMID 39341470)
- DGAT1 (PMID 39778647)
- HDAC4 (PMID 25068794)
- IL33 (PMID 37545493)
- LIF (PMID 26198647)
- NAMPT (PMID 33846374)
- NFKB1 (PMID 30944277)
- PAX8 (PMID 30543897)
- PCK1 (PMID 37703926)
- RELA (PMID 32991955)
- TMSB4X (PMID 33526986)

The compound results in decreased expression of protein:
- ACAA1, ACSL1, ACSS2, ACTR1B, AEBP1, AFAP1L2, AHNAK, AKT1S1, ANGPT4, ANKRD13C-DT, ANXA4, ANXA8L1, AP1M1, APBB2, AQP1, ARHGAP1, ARL1, ARL8B, ARSA, BCL2, CA3, CADM1, CAPN6, CCNY, CD47, CDK1, CENPX, CLTB, CNN2, COL12A1, COL5A1, COMMD4, CPQ, CRELD1, CRYBG2, CSRP1, ENPEP, ENTPD4, EPB41L3, ERO1A, FAM114A1, FAM177A1, TSLIG3A, FCGRT, FITM2, FKBP9, FRMD6, GALNT3, GSTK1, GSTM3, H6PD, HACD2, HAPLN1, HDAC6, HEPH, HSD3B1, HSPB1, IGFBP7, IKBIP, ISOC1, ITGA2, ITGB6, KCTD12, KLHL10, KLHL4, LAMC2, LDHA, LMCD1, LPCAT2, LRATD2, MAN2A2, MAN2B2, MME, MMP2, MSANTD3, MSMO1, MTUS2, MX1, MXRA7, MYL4, MYLK, P3H1, P3H4, P4HA1, P4HA2, P4HB, PDLIM2, PEX11B, PLA2G15, PLD1, PLOD1, PLOD3, PPFIBP2, PPIC, PPP1R14B, PTGES, PTN, RAB2A, RAB31, RAB32, RAB9A, RBM4B, RBMXL3, RCN1, REEP5, RIGI, RPS6KB1, S100A10, S100A4, SCARB2, SCIN, SERPINE2, SFN, SFXN3, SLC25A12, SLC27A6, SLC2A1, SLC35E1, SMPD1, SOWAHC, SRC, TGFBI, TGM2, TLCD4, TMBIM6, TMEM263, TMT1A, TNC, TNFAIP8, TPM1, TUBB6, UBE2J1, USP4, VAMP2, VTCN1, WDR47, ZFTRAF1 (PMID 31163220)
- MAPK1, MAPK3, MYC, PPARA (PMID 16455614)
- NRF1, PPARGC1A, SIRT1, TFAM (PMID 34822940)
- DIO2, THRA, THRB (PMID 32201330)
- LGALS3, TFEB, TRIM16 (PMID 38488668)
- ABCA1, SREBF1 (PMID 37536456)
- BAX, DDIT3 (PMID 35887207)
- HMOX1, NFE2L2 (PMID 31112013)
- INSR, SLC2A4 (PMID 28025108)
- KLF7, TP53 (PMID 37734194)
- AR (PMID 25369342)
- CDH1 (PMID 30944277)
- CYP19A1 (PMID 31709857)
- INS (PMID 35457000)
- SP3 (PMID 25068794)
- TRAF6 (PMID 28673093)

The compound results in increased expression of protein:
- AASS, ACBD7, ALDH1A1, ALPL, ARHGAP18, AURKA, BAX, BEND3, CA14, CACNA2D2, CAMKMT, CBX2, CDKN1A, CECR2, CENPF, CENPV, CHAF1B, CKB, CNBP, CPB2, CRABP1, CRP, DAGLB, DAPK1, DCLK1, DDX39A, DHX40, DNMT3A, DNMT3B, DPPA4, DSG1, FAM117B, FANCD2, FKBP5, GJA1, GPC3, GPM6B, GRB7, GRPEL2, ID1, IFI16, JARID2, KIF5C, KNOP1, LDHD, LSM14B, MAZ, MCM2, MCM4, MCM5, MCM6, MED18, MGA, MRPL35, MT1H, NASP, NCCRP1, NDRG2, NEMP1, NLGN4Y, NR6A1, PEG10, PMEL, POLD3, POLR2K, POU5F1, PSIP1, PTEN, PWWP2A, RBBP4, RCC2, REM1, REP15, RPL7L1, RSL24D1, SALL2, SALL3, SALL4, SAMHD1, SEMA6A, SERPINA10, SET, SFRP2, SLC7A11, SLC7A3, SMPDL3B, TCEA1, TIMELESS, TLE3, TOP2A, TP53, TPM2, TPX2, TUBB4A, UBA52, VAT1L, VEZF1, VRTN, WDHD1, WDR12, WNK2, ZMYM3, ZNF532 (PMID 31163220)
- CANX, CDH1, ERN1, ERO1A, NFE2L2, OCLN (PMID 35887207)
- CYP1A1, CYP1B1, TFF3, VCL (PMID 34801851)
- CCND1, CCNE1, PAX8 (PMID 30543897)
- CTNNB1, MYC, VIM (PMID 30944277)
- GPT, PINK1, SQSTM1 (PMID 34822940)
- MMP2, MMP9, TIMP2 (PMID 19956873)
- IL6, TNF (PMID 32991955)
- MTOR, RPS6KB1 (PMID 23793038)
- NLRP3, SLC39A5 (PMID 36774801)
- CDH2 (PMID 33229049)
- CYP17A1 (PMID 31709857)
- HDAC4 (PMID 25068794)
- PPARD (PMID 16455614)
- PPARG (PMID 28025108)
- PTGS2 (PMID 31313480)
- RBP4 (PMID 31228551)
- SNAI1 (PMID 36328110)
- TRHR (PMID 28065941)
- USP49 (PMID 32143396)

The compound results in decreased expression of:
- MIR125A, MIR127, MIR1307, MIR149, MIR181D, MIR186, MIR191, MIR193B, MIR22, MIR221, MIR222, MIR224, MIR28, MIR30B, MIR30C, MIR31, MIR3184, MIR320A, MIR370, MIR378A, MIR423, MIR744, MIR769, MIR99B (PMID 33229049)

The compound results in increased activity of protein:
- CASP3, CASP7 (PMID 21864672)
- CASP8, CASP9 (PMID 22155658)
- AR (PMID 19643168)
- CAT (PMID 31112013)
- CYP3A4 (PMID 21742782)
- ESR1 (PMID 16756374)
- GPT (PMID 28025108)
- NR1I2 (PMID 22206814)
- NR3C1 (PMID 25448277)
- RXFP2 (PMID 32126385)

The compound results in increased expression of:
- MIR101, MIR10B, MIR1246, MIR125B, MIR126, MIR143, MIR145, MIR148A, MIR199A, MIR26A1, MIR532, MIR99A (PMID 33229049)

The compound binds to protein:
- PPARA, PPARD, PPARG, RXRA, RXRB (PMID 23843199)
- AHR (PMID 34801851)
- NR1I2 (PMID 27071811)
- NR1I3 (PMID 25938866)

The compound results in increased phosphorylation of protein:
- GSK3B, MAPK8 (PMID 30944277)
- MAPK1, MAPK3 (PMID 28065941)
- AKT1 (PMID 19956873)
- EIF4EBP3 (PMID 31163220)
- H2AX (PMID 30543897)
- RELA (PMID 28412506)

The compound affects the expression of mRNA:
- CEMP1, COMMD3-BMI1, PGBD3, SULT1A3, SULT1A4 (PMID 35892601)
- THRB (PMID 32201330)

The compound results in increased cleavage of protein:
- CASP1, GSDMD, IL1B (PMID 36774801)
- CASP3 (PMID 31112013)
- PARP1 (PMID 38488668)

The compound results in increased secretion of protein:
- IFNL1, IFNL2 (PMID 37611859)
- CCL2 (PMID 33846374)
- CXCL8 (PMID 26985901)
- VEGFA (PMID 18252963)

The compound results in decreased phosphorylation of protein:
- AKT1, MDM2 (PMID 31163220)
- MAPK1, MAPK3 (PMID 26133781)

The compound affects the expression of protein:
- HMOX1, NFE2L2 (PMID 34822940)
- DIO3 (PMID 32201330)
- GJA1 (PMID 25799571)

The compound results in decreased activity of protein:
- CTSD (PMID 38488668)
- ESR1 (PMID 30769184)

The compound results in increased expression of protein alternative form:
- CASP3 (PMID 23220035)

The compound metabolite results in increased expression of:
- CYP1A1 (PMID 16954067)

The compound results in decreased methylation of promoter:
- IGF2R (PMID 33424850)

The compound affects the expression of:
- MIRLET7C (PMID 30481674)

The compound results in decreased activity of protein alternative form:
- NR1I3 (PMID 23899473)

The compound results in increased activity of protein alternative form:
- NR1I3 (PMID 23899473)

The compound results in increased activity of protein modified form:
- NR1I3 (PMID 24224465)

The compound results in increased expression of mRNA alternative form:
- NR1I3 (PMID 24721719)

The compound metabolite results in increased activity of protein:
- PPARA (PMID 10581215)

The compound results in decreased methylation of gene:
- PPARA (PMID 29513082)

The compound metabolite binds to protein:
- PPARG (PMID 25314719)

The compound affects the localization of protein:
- RELA (PMID 35818422)

The compound results in decreased secretion of protein:
- VEGFA (PMID 25016925)

Interactions in context:
- Colforsin promotes the reaction [the compound results in decreased expression of ABCA1 mRNA] (PMID 37536456)
- the compound promotes the reaction [NR1I2 protein results in increased expression of ABCB1 mRNA] (PMID 17003290)
- [dimethyl phthalate co-treated with diethyl phthalate co-treated with Dibutyl Phthalate co-treated with butylbenzyl phthalate co-treated with the compound] results in increased expression of ABCC2 mRNA (PMID 35739735)
- [dimethyl phthalate co-treated with diethyl phthalate co-treated with Dibutyl Phthalate co-treated with butylbenzyl phthalate co-treated with the compound] results in increased expression of ABCC3 mRNA (PMID 35739735)
- [dimethyl phthalate co-treated with diethyl phthalate co-treated with Dibutyl Phthalate co-treated with butylbenzyl phthalate co-treated with the compound] results in increased expression of ABCC4 mRNA (PMID 35739735)
- [dimethyl phthalate co-treated with diethyl phthalate co-treated with Dibutyl Phthalate co-treated with butylbenzyl phthalate co-treated with the compound] results in increased expression of ABCG2 mRNA (PMID 35739735)
- [the compound results in increased abundance of mono-(2-ethylhexyl)phthalate] which results in increased methylation of ABTB2 gene (PMID 33872906)
- [the compound results in increased abundance of mono-(2-ethylhexyl)phthalate] which results in increased methylation of ACAA1 gene (PMID 33872906)
- [PPARA protein affects the susceptibility to the compound] which results in increased expression of ACAA1A protein (PMID 22792086)
- [the compound results in increased abundance of mono-(2-ethylhexyl)phthalate] which results in increased methylation of ACAD9 gene (PMID 33872906)
- [PPARA protein affects the susceptibility to the compound] which results in increased expression of ACADM protein (PMID 22792086)
- [PPARA protein affects the susceptibility to the compound] which results in increased expression of ACADVL protein (PMID 22792086)
- [diethyl phthalate co-treated with the compound co-treated with Dibutyl Phthalate co-treated with diisononyl phthalate co-treated with diisobutyl phthalate co-treated with butylbenzyl phthalate] affects the reaction [CGA protein affects the expression of ADAMTS1 mRNA] (PMID 37552060)
- [the compound results in increased abundance of mono-(2-ethylhexyl)phthalate] which results in increased methylation of ADAMTS9 gene (PMID 33872906)
- [the compound results in increased abundance of mono-(2-ethylhexyl)phthalate] which results in decreased methylation of ADGRL1 5' UTR (PMID 33872906)
- [the compound results in increased abundance of mono-(2-ethylhexyl)phthalate] which results in increased methylation of ADI1 gene (PMID 33872906)
- the compound promotes the reaction [[Dexamethasone co-treated with 1-Methyl-3-isobutylxanthine co-treated with INS protein] results in increased expression of ADIPOQ mRNA] (PMID 34864131)
- the compound promotes the reaction [[Dexamethasone co-treated with 1-Methyl-3-isobutylxanthine co-treated with INS protein] results in increased expression of and results in increased secretion of ADIPOQ protein] (PMID 34864131)
- the compound promotes the reaction [[Dexamethasone co-treated with 1-Methyl-3-isobutylxanthine co-treated with INS protein] results in increased secretion of ADIPOQ protein] (PMID 31016361)
- the compound promotes the reaction [[Glucose co-treated with Dexamethasone co-treated with 1-Methyl-3-isobutylxanthine co-treated with INS1 protein] results in increased expression of ADIPOQ protein] (PMID 32407875)
- [the compound results in increased abundance of mono-(2-ethylhexyl)phthalate] which results in decreased methylation of ADIPOQ promoter (PMID 33872906)
- [the compound results in increased abundance of mono-(2-ethylhexyl)phthalate] which results in increased methylation of ADSL gene (PMID 33872906)
- [the compound results in increased abundance of mono-(2-ethylhexyl)phthalate] which results in decreased methylation of AFAP1L2 promoter (PMID 33872906)
- [the compound results in increased abundance of mono-(2-ethylhexyl)phthalate] which results in decreased methylation of AGAP2 promoter (PMID 33872906)
- [the compound results in increased abundance of mono-(2-ethylhexyl)phthalate] which results in decreased methylation of AGPAT1 promoter (PMID 33872906)
- [the compound results in increased abundance of mono-(2-ethylhexyl)phthalate] which results in decreased methylation of AGTPBP1 promoter (PMID 33872906)
- AHR protein promotes the reaction [the compound results in increased phosphorylation of MAPK1 protein] (PMID 34801851)
- AHR protein promotes the reaction [the compound results in increased phosphorylation of MAPK3 protein] (PMID 34801851)
- benzyloxycarbonylleucyl-leucyl-leucine aldehyde inhibits the reaction [the compound inhibits the reaction [AHR protein results in increased expression of ESR1 protein]] (PMID 34801851)
- the compound binds to and results in increased activity of AHR protein (PMID 23220035)
- the compound inhibits the reaction [AHR protein results in increased expression of ESR1 protein] (PMID 34801851)
- the compound promotes the reaction [AHR protein binds to CYP2C8 promoter] (PMID 34801851)
- the compound promotes the reaction [AHR protein binds to CYP2D6 promoter] (PMID 34801851)
- the compound promotes the reaction [AHR protein binds to CYP3A4 promoter] (PMID 34801851)
- [the compound co-treated with diisononyl phthalate co-treated with butylbenzyl phthalate co-treated with lead nitrate co-treated with Mercury] results in decreased expression of AHSG mRNA (PMID 32949613)
- [the compound results in increased abundance of mono-(2-ethylhexyl)phthalate] which results in decreased methylation of AKAP8 gene (PMID 33872906)
- 2-(4-morpholinyl)-8-phenyl-4H-1-benzopyran-4-one inhibits the reaction [the compound results in increased expression of AKT1 mRNA] (PMID 23793038)
- 2-(4-morpholinyl)-8-phenyl-4H-1-benzopyran-4-one inhibits the reaction [the compound results in increased phosphorylation of AKT1 protein] (PMID 19956873)

Compound: Diethylhexyl Phthalate (MeSH D004051)
